Penicillamine
Rattus norvegicus, Comparative Toxicogenomics Database, MeSH D010396

Penicillamine results in increased expression of mRNA:
- Alox12, Alox5ap, Anxa1, Anxa4, C3, Ccl4, Ccl5, Ccr5, Cd14, Cd163, Cd38, Csf2, Cxcr4, Dusp6, Egr1, Fcnb, Fn1, Gatm, Ifng, Il10, Il13, Il15, Il1b, Il3ra, Klf4, Lgals1, Nfe2l2, Nr4a1, Ptger2, S100a4, S100a6, S100a8, S100a9, Slc11a1, Slc28a2, Slc30a1, Stx3, Tfrc (PMID 19575532)
- Il21, Il4 (PMID 21227906)

Penicillamine results in decreased expression of mRNA:
- Alox12, Anxa1, Anxa4, Ccr5, Cd14, Cd163, Cd52, Cpt1a, Cxcr4, Dusp1, Il13, S100a8, S100a9, Selenbp1, Slc28a2, Slc30a1, Slc4a1, Stx3 (PMID 19575532)

Penicillamine results in increased expression of protein:
- Il6 (PMID 21227906)

Interactions in context:
- andrographolide promotes the reaction [Penicillamine inhibits the reaction [Copper Sulfate results in decreased expression of and results in increased cleavage of BID protein]] (PMID 20946909)
- Penicillamine inhibits the reaction [Copper Sulfate results in decreased expression of and results in increased cleavage of BID protein] (PMID 20946909)
- Penicillamine promotes the reaction [andrographolide inhibits the reaction [Copper Sulfate results in decreased expression of and results in increased cleavage of BID protein]] (PMID 20946909)
- andrographolide promotes the reaction [Penicillamine inhibits the reaction [Copper Sulfate results in increased cleavage of CASP3 protein]] (PMID 20946909)
- Penicillamine inhibits the reaction [Copper Sulfate results in increased cleavage of CASP3 protein] (PMID 20946909)
- Penicillamine promotes the reaction [andrographolide inhibits the reaction [Copper Sulfate results in increased cleavage of CASP3 protein]] (PMID 20946909)
- andrographolide promotes the reaction [Penicillamine inhibits the reaction [Copper Sulfate results in increased activity of CASP9 protein]] (PMID 20946909)
- Penicillamine inhibits the reaction [Copper Sulfate results in increased activity of CASP9 protein] (PMID 20946909)
- Penicillamine promotes the reaction [andrographolide inhibits the reaction [Copper Sulfate results in increased activity of CASP9 protein]] (PMID 20946909)

Effects on cell and tissue processes:
- Bicuculline inhibits the reaction [[Ethanol co-treated with Penicillamine] results in decreased locomotion involved in locomotory behavior], in Ventral Tegmental Area (PMID 23643753)
- [Ethanol co-treated with Penicillamine] results in decreased locomotion involved in locomotory behavior, in Ventral Tegmental Area (PMID 23643753)
- Penicillamine inhibits the reaction [Ethanol results in increased membrane lipid catabolic process], in Microsomes, Liver (PMID 2634830)
- Penicillamine inhibits the reaction [Hydrogen Peroxide results in increased membrane lipid catabolic process], in Microsomes, Liver (PMID 2634830)
- Penicillamine inhibits the reaction [NADP results in increased membrane lipid catabolic process], in Microsomes, Liver (PMID 2634830)
- Penicillamine results in decreased membrane lipid catabolic process, in Cerebral Cortex (PMID 1461371)
- Penicillamine results in decreased membrane lipid catabolic process, in Microsomes, Liver (PMID 2116696)
- Penicillamine results in increased membrane lipid catabolic process, in Cerebral Cortex (PMID 1461371)
- Penicillamine inhibits the reaction [arecoline 1-oxide results in increased positive regulation of reactive oxygen species biosynthetic process], in Liver, Cell Line (PMID 29964313)
- Penicillamine inhibits the reaction [Hydrogen Peroxide results in increased positive regulation of reactive oxygen species biosynthetic process], in Liver, Cell Line (PMID 29964313)
- Penicillamine results in increased positive regulation of reactive oxygen species metabolic process, in Mast Cells (PMID 9022032)
- [Penicillamine co-treated with Copper] results in increased serotonin secretion, in Mast Cells (PMID 7664789)
- Penicillamine results in increased type 2 immune response, in Serum (PMID 7664789)
